Pathway figure: The synthesis and the activation mechanism of cGAS-STING pathway of Mn-CDs
Paper: PMC13087593
Candidate Homo sapiens genes, from OCR of the figure and alias matching: CD4, CGAS, TBK1, IRF3, CXCL10
